# TP53BP2 (tumor protein p53 binding protein 2)

Organism: Homo sapiens
Source: CollecTRI2
Regulator class: candidate transcription cofactor
Content: signed links from curated resources and from text mining of abstracts (ExTRI2); counts in brackets are statements of an increase or a decrease

Activated targets (15):
- LSR (lipolysis stimulated lipoprotein receptor): ExTRI2 (2 up, 3 down); PMID 32266459, 34944960
- BBC3 (BCL2 binding component 3): ExTRI2 (2 up, 0 down); PMID 14729977, 18676979
- CCL5 (C-C motif chemokine ligand 5): ExTRI2; PMID 30389910
- PPP1R13B (protein phosphatase 1 regulatory subunit 13B): ExTRI2; PMID 20034025
- BAX (BCL2 associated X, apoptosis regulator): ExTRI2 (4 up, 1 down); PMID 14729977, 14985081, 18793611, 16887812, 31966654, 28902369
- PMAIP1 (phorbol-12-myristate-13-acetate-induced protein 1): ExTRI2; PMID 37547633
- DDIT3 (DNA damage inducible transcript 3): ExTRI2; PMID 25032846
- BAK1 (BCL2 antagonist/killer 1): ExTRI2; PMID 37547633
- DRAM1 (DNA damage regulated autophagy modulator 1): ExTRI2; PMID 25032846
- AREG (amphiregulin): ExTRI2; PMID 28351301
- CASP3 (caspase 3): ExTRI2; PMID 31966654
- TP53 (tumor protein p53): ExTRI2 (19 up, 1 down); PMID 11027272, 15757645, 31966654, 11420684, 36107005, 24312625, 20619750, 16964264 and 10 more
- PIK3R1 (phosphoinositide-3-kinase regulatory subunit 1): ExTRI2; PMID 29568874
- TP53I3 (tumor protein p53 inducible protein 3): ExTRI2 (2 up, 0 down); PMID 14729977, 16887812
- CCL2 (C-C motif chemokine ligand 2): ExTRI2; PMID 30389910

Repressed targets (23):
- TGFB1 (transforming growth factor beta 1): ExTRI2; PMID 27378826
- TNF (tumor necrosis factor): ExTRI2 (1 up, 1 down); PMID 27378826, 30389910
- BCL2 (BCL2 apoptosis regulator): ExTRI2 (1 up, 2 down); PMID 37547633, 25032846, 31966654
- SOCS2 (suppressor of cytokine signaling 2): ExTRI2 (0 up, 2 down); PMID 37858684
- SNAI1 (snail family transcriptional repressor 1): ExTRI2; PMID 27473084
- CCND1 (cyclin D1): ExTRI2; PMID 20798689
- PARD3 (par-3 family cell polarity regulator): ExTRI2; PMID 20619750, 33093242
- CCN2 (cellular communication network factor 2): ExTRI2; PMID 27378826
- PPA1 (inorganic pyrophosphatase 1): ExTRI2 (1 up, 1 down); PMID 8549741, 21189257
- SRC (SRC proto-oncogene, non-receptor tyrosine kinase): ExTRI2 (0 up, 2 down); PMID 23671128
- CLDN1 (claudin 1): ExTRI2 (0 up, 2 down); PMID 32266459
- BECN1 (beclin 1): ExTRI2 (0 up, 2 down); PMID 27929538, 36340606
- YAP1 (Yes1 associated transcriptional regulator): ExTRI2 (1 up, 2 down); PMID 32266459, 38001686, 31988454
- ATG7 (autophagy related 7): ExTRI2 (0 up, 2 down); PMID 34085409
- CLDN4 (claudin 4): ExTRI2; PMID 32266459
- VEGFA (vascular endothelial growth factor A): ExTRI2; PMID 27378826
- MAPK1 (mitogen-activated protein kinase 1): ExTRI2; PMID 28902369
- PTK2 (protein tyrosine kinase 2): ExTRI2; PMID 27473084
- RASSF10 (Ras association domain family member 10): ExTRI2; PMID 31817988
- ZEB1 (zinc finger E-box binding homeobox 1): ExTRI2; PMID 25344754, 32269211, 27378826
- STAT3 (signal transducer and activator of transcription 3): ExTRI2; PMID 28902369
- FN1 (fibronectin 1): ExTRI2; PMID 27378826
- XIAP (X-linked inhibitor of apoptosis): ExTRI2 (0 up, 3 down); PMID 30528232

Targets with no sign in the literature, given a positive sign by the database's default rules (6):
- GLI1 (GLI family zinc finger 1): ExTRI2; PMID 30389910
- CDH1 (cadherin 1): ExTRI2; PMID 27929537
- CDKN1A (cyclin dependent kinase inhibitor 1A): ExTRI2; PMID 14985081, 16887812
- GADD45A (growth arrest and DNA damage inducible alpha): ExTRI2; PMID 16887812
- VIM (vimentin): ExTRI2; PMID 27929537
- PPARG (peroxisome proliferator activated receptor gamma): ExTRI2; PMID 35436632
